Organism: Nicotiana tabacum (Common tobacco)

Member: Geranylgeranyl diphosphate reductase, chloroplastic, gene CHLP, UniProt Q9ZS34, EC 1.3.1.83
  phytyl diphosphate + 3 NADP(+) = geranylgeranyl diphosphate + 3 NADPH + 3 H(+) [RHEA:26229]
  Location: Plastid, chloroplast
  Function: Catalyzes the reduction of geranylgeranyl diphosphate to phytyl diphosphate, providing phytol for both tocopherol and chlorophyll synthesis.

Pathway: tocopherol biosynthesis (cofactor biosynthesis) in Nicotiana tabacum (Common tobacco).
